heterotrimeric G-protein GTPase
Rhea reaction RHEA:19669 (part 8 of 11)

Enzyme classification: EC 3.6.5.1, heterotrimeric G-protein GTPase; EC 3.6.5.n1, elongation factor 4; EC 3.6.5.2, small monomeric GTPase; EC 3.6.5.3, protein-synthesizing GTPase; EC 3.6.5.4, signal-recognition-particle GTPase; EC 3.6.5.5, dynamin GTPase; EC 3.6.5.6, tubulin GTPase
Equation: GTP + H2O = GDP + phosphate + H(+)
Participants:
- GTP [GTP(4−)]: CHEBI:37565; formula C10H12N5O14P3, charge -4; SMILES Nc1nc2c(ncn2[C@@H]2O[C@H](COP(=O)([O-])OP(=O)([O-])OP(=O)([O-])[O-])[C@@H](O)[C@H]2O)c(=O)[nH]1
- H2O [water]: CHEBI:15377; formula H2O, charge 0; SMILES O
- GDP [GDP(3−)]: CHEBI:58189; formula C10H12N5O11P2, charge -3; SMILES Nc1nc2c(ncn2[C@@H]2O[C@H](COP(=O)([O-])OP(=O)([O-])[O-])[C@@H](O)[C@H]2O)c(=O)[nH]1
- phosphate [hydrogenphosphate]: CHEBI:43474; formula HO4P, charge -2; SMILES O=P([O-])([O-])O
- H(+) [hydron]: CHEBI:15378; formula H, charge 1; SMILES [H+]
Reaction SMILES (left to right): NC1=NC2=C(N=CN2[C@@H]2O[C@H](COP(=O)([O-])OP(=O)([O-])OP(=O)([O-])[O-])[C@@H](O)[C@H]2O)C(=O)N1.[H]O[H]>>NC1=NC2=C(N=CN2[C@@H]2O[C@H](COP(=O)([O-])OP(=O)([O-])[O-])[C@@H](O)[C@H]2O)C(=O)N1.O=P([O-])([O-])O.[H+]
Status: approved, chemically balanced.
Gene Ontology function: GO:0003924 GTPase activity
Cross-references: Reactome R-HSA-8851494.6; EcoCyc RXN0-5462; MetaCyc RXN0-5462; KEGG R00335
Comment: RHEA:19669 part of RHEA:64904 RHEA:19669 part of RHEA:83279
Specific form of: a ribonucleoside 5'-triphosphate + H2O = a ribonucleoside 5'-diphosphate + phosphate + H(+) (RHEA:23680)

- Methanocella arvoryzae (strain DSM 22066 / NBRC 105507 / MRE50): srp54, Signal recognition particle 54 kDa protein (Q0W2G1; by sequence model); tuf, Elongation factor 1-alpha (Q0W8G2; physiological direction left-to-right; by sequence model)
- Methanococcoides burtonii (strain DSM 6242 / NBRC 107633 / OCM 468 / ACE-M): tuf, Elongation factor 1-alpha (Q12WT3; physiological direction left-to-right; by sequence model); srp54, Signal recognition particle 54 kDa protein (Q12ZG8; by sequence model)
- Methanococcus aeolicus (strain ATCC BAA-1280 / DSM 17508 / OCM 812 / Nankai-3): eif2g, Translation initiation factor 2 subunit gamma (A6UTL4; by sequence model); tuf, Elongation factor 1-alpha (A6UV43; physiological direction left-to-right; by sequence model); srp54, Signal recognition particle 54 kDa protein (A6UWG4; by sequence model)
- Methanococcus maripaludis (strain C5 / ATCC BAA-1333): srp54, Signal recognition particle 54 kDa protein (A4FVX4; by sequence model); tuf, Elongation factor 1-alpha (A4FWE9; physiological direction left-to-right; by sequence model); eif2g, Translation initiation factor 2 subunit gamma (A4FWW9; by sequence model)
- Methanococcus maripaludis (strain C6 / ATCC BAA-1332): srp54, Signal recognition particle 54 kDa protein (A9A9B0; by sequence model); tuf, Elongation factor 1-alpha (A9A9U3; physiological direction left-to-right; by sequence model); eif2g, Translation initiation factor 2 subunit gamma (A9AAA4; by sequence model)
- Methanococcus maripaludis (strain C7 / ATCC BAA-1331): eif2g, Translation initiation factor 2 subunit gamma (A6VGE8; by sequence model); tuf, Elongation factor 1-alpha (A6VGV6; physiological direction left-to-right; by sequence model); srp54, Signal recognition particle 54 kDa protein (A6VHE0; by sequence model)
- Methanococcus maripaludis (strain DSM 14266 / JCM 13030 / NBRC 101832 / S2 / LL): srp54, Signal recognition particle 54 kDa protein (Q6LX03; by sequence model); tuf, Elongation factor 1-alpha (Q6LXI1; physiological direction left-to-right; by sequence model); eif2g, Translation initiation factor 2 subunit gamma (Q6LXY6; by sequence model)
- Methanococcus vannielii: tuf, Elongation factor 1-alpha (P07810; physiological direction left-to-right; by sequence model)
- Methanococcus vannielii (strain ATCC 35089 / DSM 1224 / JCM 13029 / OCM 148 / SB): eif2g, Translation initiation factor 2 subunit gamma (A6UPK8; by sequence model); tuf, Elongation factor 1-alpha (A6UQ14; physiological direction left-to-right; by sequence model); srp54, Signal recognition particle 54 kDa protein (A6UQJ8; by sequence model)
- Methanocorpusculum labreanum (strain ATCC 43576 / DSM 4855 / Z): tuf, Elongation factor 1-alpha (A2STF0; physiological direction left-to-right; by sequence model); srp54, Signal recognition particle 54 kDa protein (A2STI3; by sequence model)
- Methanoculleus marisnigri (strain ATCC 35101 / DSM 1498 / JR1): tuf, Elongation factor 1-alpha (A3CTG3; physiological direction left-to-right; by sequence model)
- Methanopyrus kandleri (strain AV19 / DSM 6324 / JCM 9639 / NBRC 100938): srp54, Signal recognition particle 54 kDa protein (Q8TUY9; by sequence model); eif2g, Translation initiation factor 2 subunit gamma (Q8TVE5; by sequence model); tuf, Elongation factor 1-alpha (Q8TYP6; physiological direction left-to-right; by sequence model)
- Methanoregula boonei (strain DSM 21154 / JCM 14090 / 6A8): tuf, Elongation factor 1-alpha (A7I656; physiological direction left-to-right; by sequence model)
- Methanosarcina acetivorans (strain ATCC 35395 / DSM 2834 / JCM 12185 / C2A): srp54, Signal recognition particle 54 kDa protein (Q8THD0; by sequence model); ftsY, Signal recognition particle receptor FtsY (Q8TIN7; by sequence model); eif2g, Translation initiation factor 2 subunit gamma (Q8TJT7; by sequence model); tuf, Elongation factor 1-alpha (Q8TRC4; physiological direction left-to-right; by sequence model)
- Methanosarcina barkeri (strain Fusaro / DSM 804): tuf, Elongation factor 1-alpha (Q464Z4; physiological direction left-to-right; by sequence model); srp54, Signal recognition particle 54 kDa protein (Q46E01; by sequence model)
- Methanosarcina mazei (strain ATCC BAA-159 / DSM 3647 / Goe1 / Go1 / JCM 11833 / OCM 88) (Methanosarcina frisia): tuf, Elongation factor 1-alpha (Q8PUR8; physiological direction left-to-right; by sequence model); srp54, Signal recognition particle 54 kDa protein (Q8PXF3; by sequence model); eif2g, Translation initiation factor 2 subunit gamma (Q8PZA0; by sequence model)
- Methanosphaera stadtmanae (strain ATCC 43021 / DSM 3091 / JCM 11832 / MCB-3): srp54, Signal recognition particle 54 kDa protein (Q2NE47; by sequence model); tuf, Elongation factor 1-alpha (Q2NEL1; physiological direction left-to-right; by sequence model)
- Methanosphaerula palustris (strain ATCC BAA-1556 / DSM 19958 / E1-9c): tuf, Elongation factor 1-alpha (B8GIQ3; physiological direction left-to-right; by sequence model)
- Methanospirillum hungatei JF-1 (strain ATCC 27890 / DSM 864 / NBRC 100397 / JF-1): tuf, Elongation factor 1-alpha (Q2FRI3; physiological direction left-to-right; by sequence model)
- Methanothermobacter thermautotrophicus (strain ATCC 29096 / DSM 1053 / JCM 10044 / NBRC 100330 / Delta H) (Methanobacterium thermoautotrophicum): eif2g, Translation initiation factor 2 subunit gamma (O26361; by sequence model); tuf, Elongation factor 1-alpha (O27132; physiological direction left-to-right; by sequence model); srp54, Signal recognition particle 54 kDa protein (O27376; by sequence model)
- Methanothrix thermoacetophila (strain DSM 6194 / JCM 14653 / NBRC 101360 / PT) (Methanosaeta thermophila): srp54, Signal recognition particle 54 kDa protein (A0B638; by sequence model); tuf, Elongation factor 1-alpha (A0B7D6; physiological direction left-to-right; by sequence model)
- Methylacidiphilum infernorum (isolate V4) (Methylokorus infernorum (strain V4)): tuf, Elongation factor Tu (B3E156; physiological direction left-to-right; by sequence model)
- Methylibium petroleiphilum (strain ATCC BAA-1232 / LMG 22953 / PM1): lepA, Elongation factor 4 (A2SDH0; by sequence model); tuf1, Elongation factor Tu (A2SLF9; physiological direction left-to-right; by sequence model)
- Methylobacillus flagellatus (strain ATCC 51484 / DSM 6875 / VKM B-1610 / KT): lepA1, Elongation factor 4 (Q1H2L5; by sequence model); tuf2, Elongation factor Tu 2 (Q1H4N9; physiological direction left-to-right; by sequence model); tuf1, Elongation factor Tu 1 (Q1H4Q1; physiological direction left-to-right; by sequence model)
- Methylobacterium nodulans (strain LMG 21967 / CNCM I-2342 / ORS 2060): lepA, Elongation factor 4 (B8IMT0; by sequence model)
- Methylobacterium sp. (strain 4-46): lepA, Elongation factor 4 (B0UFE0; by sequence model)
- Methylocella silvestris (strain DSM 15510 / CIP 108128 / LMG 27833 / NCIMB 13906 / BL2): tuf, Elongation factor Tu (B8ELG5; physiological direction left-to-right; by sequence model); lepA, Elongation factor 4 (B8ENL1; by sequence model)
- Methylococcus capsulatus (strain ATCC 33009 / NCIMB 11132 / Bath): tuf1, Elongation factor Tu (Q605B0; physiological direction left-to-right; by sequence model); lepA, Elongation factor 4 (Q608M4; by sequence model)
- Methylorubrum extorquens (strain CM4 / NCIMB 13688) (Methylobacterium extorquens): lepA, Elongation factor 4 (B7KR78; by sequence model)
- Methylorubrum populi (strain ATCC BAA-705 / NCIMB 13946 / BJ001) (Methylobacterium populi): lepA, Elongation factor 4 (B1ZC10; by sequence model)
- Meyerozyma guilliermondii (strain ATCC 6260 / CBS 566 / DSM 6381 / JCM 1539 / NBRC 10279 / NRRL Y-324) (Yeast) (Candida guilliermondii): GUF1, Translation factor GUF1, mitochondrial (A5DG70; by sequence model); EFT2, Elongation factor 2 (A5DI11; physiological direction left-to-right; by similarity); TUF1, Elongation factor Tu, mitochondrial (A5DN78; physiological direction left-to-right; by similarity); SAR1, Small COPII coat GTPase SAR1 (A5DR82)
- Micrococcus luteus (Micrococcus lysodeikticus): tuf, Elongation factor Tu (P09953; physiological direction left-to-right; by sequence model)
- Micrococcus luteus (strain ATCC 4698 / DSM 20030 / JCM 1464 / CCM 169 / CCUG 5858 / IAM 1056 / NBRC 3333 / NCIMB 9278 / NCTC 2665 / VKM Ac-2230) (Micrococcus lysodeikticus): tuf, Elongation factor Tu (C5CC66; physiological direction left-to-right; by sequence model); lepA, Elongation factor 4 (C5CCD4; by sequence model)
- Microcystis aeruginosa (strain NIES-843 / IAM M-2473): lepA, Elongation factor 4 (B0JQT7; by sequence model); tuf, Elongation factor Tu (B0JSE0; physiological direction left-to-right; by sequence model)
- Micromonas pusilla (strain CCMP1545) (Picoplanktonic green alga): MICPUCDRAFT_51778, Translation factor GUF1 homolog, chloroplastic (C1N1Y2; by sequence model)
- Mokola virus (MOKV): L, Large structural protein (P0C568; by similarity)
- Moloney murine sarcoma virus (MoMSV): H-RAS, GTPase HRas (P01113; by similarity)
- Monodelphis domestica (Gray short-tailed opossum): KRAS, GTPase KRas (Q07983; by similarity); NRAS, GTPase NRas (Q95ME4; by similarity)
- Moorella thermoacetica (strain ATCC 39073 / JCM 9320): tuf, Elongation factor Tu (Q2RFP5; physiological direction left-to-right; by sequence model); lepA, Elongation factor 4 (Q2RKX8; by sequence model)
- Mucor circinelloides f. lusitanicus (Mucor racemosus var. lusitanicus): RAS1, Ras-like protein 1 (P22278; by similarity); RAS2, Ras-like protein 2 (P22279; by similarity); RAS3, Ras-like protein 3 (P22280; by similarity)
- Mumps virus genotype A (strain Jeryl-Lynn) (MuV): L, RNA-directed RNA polymerase L (C0JJA4; by similarity)
- Mumps virus genotype B (strain Miyahara vaccine) (MuV): L, RNA-directed RNA polymerase L (P30929; by similarity)
- Mumps virus genotype N (strain L-Zagreb vaccine) (MuV): L, RNA-directed RNA polymerase L (Q5SC50; by similarity)
- Murine pneumonia virus (strain 15) (MPV): L, RNA-directed RNA polymerase L (Q50EW2; by similarity)
- Murine sarcoma virus NS.C58: H-RAS, GTPase HRas (P23175; by similarity)
- Mycobacterium avium (strain 104): tuf, Elongation factor Tu (A0QL35; physiological direction left-to-right; by sequence model)
- Mycobacterium bovis (strain ATCC BAA-935 / AF2122/97): tuf, Elongation factor Tu (P0A559; physiological direction left-to-right; by sequence model); lepA, Elongation factor 4 (P65270; by sequence model); ftsY, Signal recognition particle receptor FtsY (P66843; by sequence model); ffh, Signal recognition particle protein (P66845; by sequence model)
- Mycobacterium bovis (strain BCG / Pasteur 1173P2): tuf, Elongation factor Tu (A1KGG5; physiological direction left-to-right; by sequence model); lepA, Elongation factor 4 (A1KL96; by sequence model)
- Mycobacterium bovis (strain BCG / Tokyo 172 / ATCC 35737 / TMC 1019): tuf, Elongation factor Tu (C1AL18; physiological direction left-to-right; by sequence model); lepA, Elongation factor 4 (C1AQW9; by sequence model)
- Mycobacterium leprae (strain Br4923): tuf, Elongation factor Tu (B8ZSC1; physiological direction left-to-right; by sequence model); lepA, Elongation factor 4 (B8ZUS2; by sequence model)
- Mycobacterium leprae (strain TN): ftsY, Signal recognition particle receptor FtsY (O33010; by sequence model); ffh, Signal recognition particle protein (O33013; by sequence model); tuf, Elongation factor Tu (P30768; physiological direction left-to-right; by sequence model); lepA, Elongation factor 4 (P53530; by sequence model)
- Mycobacterium marinum (strain ATCC BAA-535 / M): tuf, Elongation factor Tu (B2HSL3; physiological direction left-to-right; by sequence model)
- Mycobacterium sp. (strain JLS): tuf, Elongation factor Tu (A3PV96; physiological direction left-to-right; by sequence model); lepA, Elongation factor 4 (A3Q2A6; by sequence model)
- Mycobacterium sp. (strain KMS): tuf, Elongation factor Tu (A1UBL1; physiological direction left-to-right; by sequence model); lepA, Elongation factor 4 (A1UIU2; by sequence model)
- Mycobacterium sp. (strain MCS): lepA, Elongation factor 4 (Q1B684; by sequence model); tuf, Elongation factor Tu (Q1BDD3; physiological direction left-to-right; by sequence model)
- Mycobacterium tuberculosis (strain ATCC 25177 / H37Ra): tuf, Elongation factor Tu (A5U071; physiological direction left-to-right; by sequence model); lepA, Elongation factor 4 (A5U598; by sequence model)
- Mycobacterium tuberculosis (strain CDC 1551 / Oshkosh): ffh, Signal recognition particle protein (P9WGD6; by sequence model); ftsY, Signal recognition particle receptor FtsY (P9WGD8; by sequence model); lepA, Elongation factor 4 (P9WK96; by sequence model); tuf, Elongation factor Tu (P9WNN0; physiological direction left-to-right; by sequence model)
- Mycobacterium ulcerans (strain Agy99): tuf, Elongation factor Tu (A0PM42; physiological direction left-to-right; by sequence model)
- Mycobacteroides abscessus (strain ATCC 19977 / DSM 44196 / CCUG 20993 / CIP 104536 / JCM 13569 / NCTC 13031 / TMC 1543 / L948) (Mycobacterium abscessus): tuf, Elongation factor Tu (B1MGH7; physiological direction left-to-right; by sequence model)
- Mycolicibacterium gilvum (strain PYR-GCK) (Mycobacterium gilvum (strain PYR-GCK)): tuf, Elongation factor Tu (A4T1R2; physiological direction left-to-right; by sequence model)
- Mycolicibacterium paratuberculosis (strain ATCC BAA-968 / K-10) (Mycobacterium paratuberculosis): lepA, Elongation factor 4 (P60791; by sequence model); tuf, Elongation factor Tu (Q73SD1; physiological direction left-to-right; by sequence model)
- Mycolicibacterium smegmatis (strain ATCC 700084 / mc(2)155) (Mycobacterium smegmatis): tuf, Elongation factor Tu (A0QS98; physiological direction left-to-right; by sequence model); phoH2, Protein PhoH2 (A0R2V5; by similarity)
- Mycolicibacterium vanbaalenii (strain DSM 7251 / JCM 13017 / BCRC 16820 / KCTC 9966 / NRRL B-24157 / PYR-1) (Mycobacterium vanbaalenii): tuf, Elongation factor Tu (A1T4L6; physiological direction left-to-right; by sequence model)
- Mycoplasma capricolum subsp. capricolum (strain California kid / ATCC 27343 / NCTC 10154): lepA, Elongation factor 4 (Q2SSF7; by sequence model); tuf, Elongation factor Tu (Q2SSW8; physiological direction left-to-right; by sequence model)
- Mycoplasma mobile (strain ATCC 43663 / 163K / NCTC 11711) (Mesomycoplasma mobile): lepA, Elongation factor 4 (Q6KHP1; by sequence model); tuf, Elongation factor Tu (Q6KI66; physiological direction left-to-right; by sequence model)
- Mycoplasma mycoides: ffh, Signal recognition particle protein (Q01442; by sequence model)
- Mycoplasma mycoides subsp. mycoides SC (strain CCUG 32753 / NCTC 10114 / PG1): ftsY, Signal recognition particle receptor FtsY (Q6MTB9; by sequence model); lepA, Elongation factor 4 (Q6MTR6; by sequence model); tuf, Elongation factor Tu (Q6MU81; physiological direction left-to-right; by sequence model)
- Mycoplasmoides gallisepticum (strain R(low / passage 15 / clone 2)) (Mycoplasma gallisepticum): tuf, Elongation factor Tu (P18906; physiological direction left-to-right; by sequence model); lepA, Elongation factor 4 (Q7NAT2; by sequence model)
- Mycoplasmoides genitalium (strain ATCC 33530 / DSM 19775 / NCTC 10195 / G37) (Mycoplasma genitalium): tuf, Elongation factor Tu (P13927; physiological direction left-to-right; by sequence model); ffh, Signal recognition particle protein (P47294; by sequence model); lepA, Elongation factor 4 (P47384; by sequence model); ftsY, Signal recognition particle receptor FtsY (P47539; by sequence model)
- Mycoplasmoides pneumoniae (strain ATCC 29342 / M129 / Subtype 1) (Mycoplasma pneumoniae): tuf, Elongation factor Tu (P23568; physiological direction left-to-right; by sequence model); ffh, Signal recognition particle protein (P75054; by sequence model); ftsY, Signal recognition particle receptor FtsY (P75362; by sequence model); lepA, Elongation factor 4 (P75498; by sequence model)
- Mycoplasmopsis agalactiae (strain NCTC 10123 / CIP 59.7 / PG2) (Mycoplasma agalactiae): tuf, Elongation factor Tu (A5IYA9; physiological direction left-to-right; by sequence model); lepA, Elongation factor 4 (A5IYS0; by sequence model)
- Mycoplasmopsis fermentans (strain ATCC 19989 / NBRC 14854 / NCTC 10117 / PG18) (Mycoplasma fermentans): lepA, Elongation factor 4 (Q8GCP5; by sequence model)
- Mycoplasmopsis pulmonis (strain UAB CTIP) (Mycoplasma pulmonis): tuf, Elongation factor Tu (Q98QG1; physiological direction left-to-right; by sequence model); lepA, Elongation factor 4 (Q98QW3; by sequence model)
- Mycoplasmopsis synoviae (strain 53) (Mycoplasma synoviae): tuf, Elongation factor Tu (Q4A597; physiological direction left-to-right; by sequence model); lepA, Elongation factor 4 (Q4A5S3; by sequence model)
- Mycosarcoma maydis (Corn smut fungus) (Ustilago maydis): SAR1, Small COPII coat GTPase SAR1 (Q4P0I7); UMAG_01243, GPN-loop GTPase 3 (Q4PF70; physiological direction left-to-right; by similarity)
- Myxococcus xanthus (strain DK1622): lepA, Elongation factor 4 (Q1D6M1; by sequence model); tuf2, Elongation factor Tu 2 (Q1D776; physiological direction left-to-right; by sequence model); tuf1, Elongation factor Tu 1 (Q1D7V1; physiological direction left-to-right; by sequence model)
- Naegleria gruberi (Amoeba): NAEGRDRAFT_71680, Translation factor GUF1 homolog, mitochondrial (D2VRR7; by sequence model); TBA1, Tubulin alpha-1/2/3 chain (P11237; physiological direction left-to-right; by similarity)
- Naegleria pringsheimi (Amoeba): TUBA13, Tubulin alpha-13 chain (Q25563; physiological direction left-to-right; by similarity); TUBA6, Tubulin alpha-6 chain (Q962P8; physiological direction left-to-right; by similarity)
- Nanoarchaeum equitans (strain Kin4-M): tuf, Elongation factor 1-alpha (Q74MI6; physiological direction left-to-right; by sequence model)
- Natronomonas pharaonis (strain ATCC 35678 / DSM 2160 / CIP 103997 / JCM 8858 / NBRC 14720 / NCIMB 2260 / Gabara) (Halobacterium pharaonis): eif2g, Translation initiation factor 2 subunit gamma (Q3IMM5; by sequence model); tuf, Elongation factor 1-alpha (Q3IUD8; physiological direction left-to-right; by sequence model); srp54, Signal recognition particle 54 kDa protein (Q3IUP1; by sequence model)
- Naumovozyma castellii (Yeast) (Saccharomyces castellii): EFT1, Elongation factor 2 (Q875Z2; physiological direction left-to-right; by similarity)
- Nautilia profundicola (strain ATCC BAA-1463 / DSM 18972 / AmH): tuf, Elongation factor Tu (B9L7I8; physiological direction left-to-right; by sequence model)
- Neisseria gonorrhoeae (strain ATCC 700825 / FA 1090): tuf1, Elongation factor Tu (Q5F5Q8; physiological direction left-to-right; by sequence model); lepA, Elongation factor 4 (Q5F9P9; by sequence model)
- Neisseria gonorrhoeae (strain NCCP11945): lepA, Elongation factor 4 (B4RK41; by sequence model)
- Neisseria meningitidis serogroup A / serotype 4A (strain DSM 15465 / Z2491): ftsY, Signal recognition particle receptor FtsY (P57010; by sequence model); tufA, Elongation factor Tu (P64026; physiological direction left-to-right; by sequence model); lepA, Elongation factor 4 (Q9JV65; by sequence model)
- Neisseria meningitidis serogroup B (strain ATCC BAA-335 / MC58): ftsY, Signal recognition particle receptor FtsY (P57011; by sequence model); tufA, Elongation factor Tu (P64027; physiological direction left-to-right; by sequence model); lepA, Elongation factor 4 (Q9K055; by sequence model)
- Neisseria meningitidis serogroup C: ftsY, Signal recognition particle receptor FtsY (O30391; by sequence model)
- Neisseria meningitidis serogroup C (strain 053442): lepA, Elongation factor 4 (A9M3J8; by sequence model)
- Neisseria meningitidis serogroup C / serotype 2a (strain ATCC 700532 / DSM 15464 / FAM18): tuf1, Elongation factor Tu (A1KRF9; physiological direction left-to-right; by sequence model); lepA, Elongation factor 4 (A1KT27; by sequence model)
- Neospora caninum (Coccidian parasite): TUBA, Tubulin alpha chain (Q71G51; physiological direction left-to-right; by similarity)
- Nephroselmis olivacea (Green alga): tufA, Elongation factor Tu, chloroplastic (Q9TKZ5; physiological direction left-to-right; by sequence model)
- Neurospora crassa (strain ATCC 24698 / 74-OR23-1A / CBS 708.71 / DSM 1257 / FGSC 987): vtr-7, Small COPII coat GTPase sar1 (P0C583); ras-1, Protein ras-1 (P22126; by similarity); tba-1, Tubulin alpha-A chain (P38668; physiological direction left-to-right; by similarity); tba-2, Tubulin alpha-B chain (P38669; physiological direction left-to-right; by similarity); ras-2, Protein ras-2 (Q01387; by similarity); guf1, Translation factor guf1, mitochondrial (Q7S0P6; by sequence model); cot-3, Elongation factor 2 (Q96X45; physiological direction left-to-right; by similarity)
- Newcastle disease virus (strain Beaudette C/45) (NDV): L, RNA-directed RNA polymerase L (P11205; by similarity)
- Newcastle disease virus (strain Chicken/United States/B1/48) (NDV): L, RNA-directed RNA polymerase L (Q9DLD3; by similarity)
- Nicotiana tabacum (Common tobacco): SAR1, Small COPII coat GTPase SAR1 (P52885; physiological direction left-to-right; by similarity)
- Nipah virus: L, RNA-directed RNA polymerase L (Q997F0; by similarity)
- Nitratidesulfovibrio vulgaris (strain ATCC 29579 / DSM 644 / CCUG 34227 / NCIMB 8303 / VKM B-1760 / Hildenborough) (Desulfovibrio vulgaris): ftsY, Signal recognition particle receptor FtsY (Q726P7; by sequence model); tuf, Elongation factor Tu (Q727D5; physiological direction left-to-right; by sequence model); lepA, Elongation factor 4 (Q72E76; by sequence model)
- Nitratidesulfovibrio vulgaris (strain DP4) (Desulfovibrio vulgaris): tuf, Elongation factor Tu (A1VAK4; physiological direction left-to-right; by sequence model)
- Nitratidesulfovibrio vulgaris (strain DSM 19637 / Miyazaki F) (Desulfovibrio vulgaris): lepA, Elongation factor 4 (B8DIZ5; by sequence model); tuf, Elongation factor Tu (B8DLL9; physiological direction left-to-right; by sequence model)
- Nitratiruptor sp. (strain SB155-2): tuf, Elongation factor Tu (A6Q1L5; physiological direction left-to-right; by sequence model); lepA, Elongation factor 4 (A6Q241; by sequence model)
- Nitrobacter hamburgensis (strain DSM 10229 / NCIMB 13809 / X14): tuf, Elongation factor Tu (Q1QN32; physiological direction left-to-right; by sequence model); lepA, Elongation factor 4 (Q1QR19; by sequence model)
- Nitrobacter winogradskyi (strain ATCC 25391 / DSM 10237 / CIP 104748 / NCIMB 11846 / Nb-255): tuf, Elongation factor Tu (Q3SSW8; physiological direction left-to-right; by sequence model); lepA, Elongation factor 4 (Q3SVT1; by sequence model)
- Nitrosococcus oceani (strain ATCC 19707 / BCRC 17464 / JCM 30415 / NCIMB 11848 / C-107): lepA, Elongation factor 4 (Q3J8D2; by sequence model); tuf1, Elongation factor Tu (Q3J8Q0; physiological direction left-to-right; by sequence model)
- Nitrosomonas europaea (strain ATCC 19718 / CIP 103999 / KCTC 2705 / NBRC 14298): tuf1, Elongation factor Tu (Q81ZS3; physiological direction left-to-right; by sequence model); lepA, Elongation factor 4 (Q820H8; by sequence model)
- Nitrosomonas eutropha (strain DSM 101675 / C91 / Nm57): tuf2, Elongation factor Tu 2 (Q0AF46; physiological direction left-to-right; by sequence model); lepA, Elongation factor 4 (Q0AF67; by sequence model); tuf1, Elongation factor Tu 1 (Q0AIJ7; physiological direction left-to-right; by sequence model)
- Nitrosospira multiformis (strain ATCC 25196 / NCIMB 11849 / C 71): lepA, Elongation factor 4 (Q2Y873; by sequence model); tuf1, Elongation factor Tu (Q2YAZ9; physiological direction left-to-right; by sequence model)
- Nocardia farcinica (strain IFM 10152): tuf, Elongation factor Tu (Q5YPG4; physiological direction left-to-right; by sequence model); lepA, Elongation factor 4 (Q5YZZ7; by sequence model); icmF, Fused isobutyryl-CoA mutase (Q5Z110; by sequence model)
- Nocardioides sp. (strain ATCC BAA-499 / JS614): tuf, Elongation factor Tu (A1SNN5; physiological direction left-to-right; by sequence model)
- Nostoc sp. (strain PCC 7120 / SAG 25.82 / UTEX 2576): tuf, Elongation factor Tu (Q8YP63; physiological direction left-to-right; by sequence model); lepA, Elongation factor 4 (Q8YU48; by sequence model)
- Notophthalmus viridescens (Eastern newt) (Triturus viridescens): Tubulin alpha chain (Q91060; physiological direction left-to-right; by similarity)
- Novosphingobium aromaticivorans (strain ATCC 700278 / DSM 12444 / CCUG 56034 / CIP 105152 / NBRC 16084 / F199): lepA, Elongation factor 4 (Q2G550; by sequence model); tuf, Elongation factor Tu (Q2G8Y2; physiological direction left-to-right; by sequence model)
- Oceanobacillus iheyensis (strain DSM 14371 / CIP 107618 / JCM 11309 / KCTC 3954 / HTE831): lepA, Elongation factor 4 (Q8CXD0; by sequence model); tuf, Elongation factor Tu (Q8ETY4; physiological direction left-to-right; by sequence model)
- Octopus vulgaris (Common octopus): OCTVUL_1B030525, Tubulin alpha chain (P24635; physiological direction left-to-right; by similarity)
- Oenococcus oeni (strain ATCC BAA-331 / PSU-1): tuf, Elongation factor Tu (Q04FQ4; physiological direction left-to-right; by sequence model)
- Oleidesulfovibrio alaskensis (strain ATCC BAA-1058 / DSM 17464 / G20) (Desulfovibrio alaskensis): tuf, Elongation factor Tu (Q30X13; physiological direction left-to-right; by sequence model); lepA, Elongation factor 4 (Q30XI4; by sequence model)
- Oltmannsiellopsis viridis (Marine flagellate) (Oltmannsiella viridis): tufA, Elongation factor Tu, chloroplastic (Q20EU5; physiological direction left-to-right; by sequence model)
- Oncorhynchus keta (Chum salmon) (Salmo keta): Tubulin alpha chain (P30436; physiological direction left-to-right; by similarity)
- Oncorhynchus masou (Cherry salmon) (Masu salmon): opa1, Dynamin-like GTPase OPA1, mitochondrial (O93248; by similarity)
- Oncorhynchus mykiss (Rainbow trout) (Salmo gairdneri): Tubulin alpha chain, testis-specific (P18288; physiological direction left-to-right; by similarity)
- Onion yellows phytoplasma (strain OY-M): lepA, Elongation factor 4 (P60792; by sequence model); tuf, Elongation factor Tu (Q6YQV8; physiological direction left-to-right; by sequence model)
- Opitutus terrae (strain DSM 11246 / JCM 15787 / PB90-1): tuf, Elongation factor Tu (B1ZPC5; physiological direction left-to-right; by sequence model)
- Orientia tsutsugamushi (strain Boryong) (Rickettsia tsutsugamushi): tuf1, Elongation factor Tu 1 (A5CCA0; physiological direction left-to-right; by sequence model); tuf2, Elongation factor Tu 2 (A5CCL4; physiological direction left-to-right; by sequence model); lepA, Elongation factor 4 (A5CE57; by sequence model)
- Orientia tsutsugamushi (strain Ikeda) (Rickettsia tsutsugamushi): lepA, Elongation factor 4 (B3CRQ1; by sequence model)
- Oryza sativa subsp. indica (Rice): OsI_05919, Translation factor GUF1 homolog, chloroplastic (B8AI54; by sequence model); OsI_21607, Translation factor GUF1 homolog, mitochondrial (B8B2R1; by sequence model)
- Oryza sativa subsp. japonica (Rice): Os02g0157700, Translation factor GUF1 homolog, chloroplastic (B9F2U5; by sequence model); TUBA1, Tubulin alpha-1 chain (P28752; physiological direction left-to-right; by similarity); Os01g0813400, ADP-ribosylation factor 1 (Q06396; by similarity); TUBA, Tubulin alpha-2 chain (Q53M52; physiological direction left-to-right; by similarity); Os06g0144800, Translation factor GUF1 homolog, mitochondrial (Q5VQ69; by sequence model); RAC4, Rac-like GTP-binding protein 4 (Q67VP4; physiological direction left-to-right; by similarity); RAC2, Rac-like GTP-binding protein 2 (Q68Y52; physiological direction left-to-right; by similarity); RAC5, Rac-like GTP-binding protein 5 (Q6EP31; physiological direction left-to-right; by similarity); RAC7, Rac-like GTP-binding protein 7 (Q6Z7L8; physiological direction left-to-right; by similarity); RAC3, Rac-like GTP-binding protein 3 (Q6Z808; physiological direction left-to-right; by similarity); RAC6, Rac-like GTP-binding protein 6 (Q6ZHA3; physiological direction left-to-right; by similarity); RAC1, Rac-like GTP-binding protein 1 (Q9SSX0; physiological direction left-to-right; by similarity)
- Oryzias latipes (Japanese rice fish) (Japanese killifish): kras1, GTPase KRas (O42277; by similarity); gnai1, Guanine nucleotide-binding protein G(i) subunit alpha-1 (P87383; physiological direction left-to-right; by similarity); eef1a, Elongation factor 1-alpha (Q9YIC0; physiological direction left-to-right; by similarity)
- Ostreococcus lucimarinus (strain CCE9901): OSTLU_15891, Translation factor GUF1 homolog, chloroplastic (A4RZA6; by sequence model); OSTLU_88434, Translation factor GUF1 homolog, mitochondrial (A4S3R2; by sequence model)
- Ostreococcus tauri (Marine green alga): Ot10g01840, Translation factor GUF1 homolog, mitochondrial (Q00ZZ1; by sequence model); tufA, Elongation factor Tu, chloroplastic (Q0P3M7; physiological direction left-to-right; by sequence model)
- Oxytricha granulifera (Ciliate): Tubulin alpha chain (P28287; physiological direction left-to-right; by similarity)
- Paenarthrobacter aurescens (strain TC1): lepA, Elongation factor 4 (A1R6W8; by sequence model); tuf, Elongation factor Tu (A1R8U9; physiological direction left-to-right; by sequence model)
- Pan troglodytes (Chimpanzee): TUBA1A, Tubulin alpha-1A chain (A5A6J1; physiological direction left-to-right; by similarity); RAP1B, Ras-related protein Rap-1b (A5A6J7; by similarity); TUBA1B, Tubulin alpha-1B chain (Q5R1W4; physiological direction left-to-right; by similarity); EEF1A1, Elongation factor 1-alpha 1 (Q5R1X2; physiological direction left-to-right; by similarity)
- Pandorina morum (Freshwater green alga) (Volvox morum): tufA, Elongation factor Tu, chloroplastic (P50380; physiological direction left-to-right; by sequence model)
- Parabacteroides distasonis (strain ATCC 8503 / DSM 20701 / CIP 104284 / JCM 5825 / NCTC 11152): lepA, Elongation factor 4 (A6LC18; by sequence model); tuf, Elongation factor Tu (A6LE88; physiological direction left-to-right; by sequence model)
- Paraburkholderia phymatum (strain DSM 17167 / CIP 108236 / LMG 21445 / STM815) (Burkholderia phymatum): lepA, Elongation factor 4 (B2JFK0; by sequence model)
- Paraburkholderia phytofirmans (strain DSM 17436 / LMG 22146 / PsJN) (Burkholderia phytofirmans): lepA, Elongation factor 4 (B2SZV7; by sequence model)
- Paraburkholderia xenovorans (strain LB400): tuf1, Elongation factor Tu (Q13TF5; physiological direction left-to-right; by sequence model); lepA, Elongation factor 4 (Q13VM6; by sequence model); icmF, Fused isobutyryl-CoA mutase (Q146L7; by sequence model)
- Paracentrotus lividus (Common sea urchin): Tubulin alpha-1 chain (P18258; physiological direction left-to-right; by similarity)
- Parachlorella kessleri (Green alga) (Chlorella kessleri): Elongation factor 2 (P28996; physiological direction left-to-right; by similarity)
- Paracidovorax citrulli (strain AAC00-1) (Acidovorax citrulli): tuf1, Elongation factor Tu (A1TJ05; physiological direction left-to-right; by sequence model); lepA, Elongation factor 4 (A1TLE7; by sequence model)
- Paracoccidioides brasiliensis (strain Pb03): GUF1, Translation factor GUF1, mitochondrial (C0SHD5; by sequence model)
- Paracoccidioides brasiliensis (strain Pb18): GUF1, Translation factor GUF1, mitochondrial (C1GGI6; by sequence model)
- Paracoccidioides lutzii (strain ATCC MYA-826 / Pb01) (Paracoccidioides brasiliensis): GUF1, Translation factor GUF1, mitochondrial (C1GX39; by sequence model)
- Paracoccus denitrificans (strain Pd 1222): tuf1, Elongation factor Tu (A1B002; physiological direction left-to-right; by sequence model)
- Parafrankia sp. (strain EAN1pec): tuf, Elongation factor Tu (A8LC58; physiological direction left-to-right; by sequence model)
- Parainfluenza virus 5 (strain 21004-WR) (PIV5) (Simian virus 5): L, RNA-directed RNA polymerase L (Q03396; by similarity)
- Parainfluenza virus 5 (strain W3) (PIV5) (Simian virus 5): L, RNA-directed RNA polymerase L (Q88434; by similarity)
- Paramagnetospirillum magneticum (strain ATCC 700264 / AMB-1) (Magnetospirillum magneticum): lepA, Elongation factor 4 (Q2W0F9; by sequence model); tuf1, Elongation factor Tu (Q2W2H3; physiological direction left-to-right; by sequence model)
- Paramecium octaurelia: Rab7a, Ras-related protein Rab-7a (Q95UJ0; physiological direction left-to-right; by similarity)
- Parastagonospora nodorum (strain SN15 / ATCC MYA-4574 / FGSC 10173) (Glume blotch fungus) (Phaeosphaeria nodorum): SAR1, Small COPII coat GTPase SAR1 (Q0UKC0); GUF1, Translation factor GUF1, mitochondrial (Q0V3J4; by sequence model)
- Parasynechococcus marenigrum (strain WH8102): tuf, Elongation factor Tu (Q7U4D1; physiological direction left-to-right; by sequence model); lepA, Elongation factor 4 (Q7U5L9; by sequence model)
- Parvibaculum lavamentivorans (strain DS-1 / DSM 13023 / NCIMB 13966): tuf1, Elongation factor Tu (A7HWP7; physiological direction left-to-right; by sequence model)
- Pasteurella multocida (strain Pm70): lepA, Elongation factor 4 (P57806; by sequence model); tufA, Elongation factor Tu-A (P57939; physiological direction left-to-right; by sequence model); tufB, Elongation factor Tu-B (P57966; physiological direction left-to-right; by sequence model)
- Patella vulgata (Common limpet): TUB2, Tubulin alpha-2/alpha-4 chain (P41383; physiological direction left-to-right; by similarity)
- Paulinella chromatophora (Freshwater filose amoeba): lepA, Translation factor GUF1 homolog, organellar chromatophore (B1X3K4; by sequence model)
- Pectobacterium atrosepticum (strain SCRI 1043 / ATCC BAA-672) (Erwinia carotovora subsp. atroseptica): tuf1, Elongation factor Tu (Q6CZW6; physiological direction left-to-right; by sequence model); lepA, Elongation factor 4 (Q6D217; by sequence model)
- Pectobacterium carotovorum subsp. carotovorum (strain PC1): lepA, Elongation factor 4 (C6DC02; by sequence model)
- Pediococcus pentosaceus (strain ATCC 25745 / CCUG 21536 / LMG 10740 / 183-1w): tuf, Elongation factor Tu (Q03F25; physiological direction left-to-right; by sequence model)
- Pelagibacter ubique (strain HTCC1062): tuf, Elongation factor Tu (Q4FLK5; physiological direction left-to-right; by sequence model); lepA, Elongation factor 4 (Q4FNH3; by sequence model)
- Pelobacter propionicus (strain DSM 2379 / NBRC 103807 / OttBd1): tuf1, Elongation factor Tu (A1ALS6; physiological direction left-to-right; by sequence model); lepA, Elongation factor 4 (A1ARG8; by sequence model)
- Pelodictyon phaeoclathratiforme (strain DSM 5477 / BU-1): lepA, Elongation factor 4 (B4SBG4; by sequence model); tuf, Elongation factor Tu (B4SBU5; physiological direction left-to-right; by sequence model)
- Pelotomaculum thermopropionicum (strain DSM 13744 / JCM 10971 / SI): lepA, Elongation factor 4 (A5D3X6; by sequence model); tuf2, Elongation factor Tu 2 (A5D5I8; physiological direction left-to-right; by sequence model); tuf1, Elongation factor Tu 1 (A5D5K0; physiological direction left-to-right; by sequence model)
- Pelvetia fastigiata (Brown alga) (Fucodium fastigiatum): TUBA1, Tubulin alpha-1 chain (Q40831; physiological direction left-to-right; by similarity); TUBA2, Tubulin alpha-2 chain (Q40832; physiological direction left-to-right; by similarity)
- Penicillium rubens (strain ATCC 28089 / DSM 1075 / NRRL 1951 / Wisconsin 54-1255) (Penicillium chrysogenum): guf1, Translation factor guf1, mitochondrial (B6H2S6; by sequence model)
- Petrotoga mobilis (strain DSM 10674 / SJ95): tuf, Elongation factor Tu (A9BHA7; physiological direction left-to-right; by sequence model)
- Phaeodactylum tricornutum (strain CCAP 1055/1): tufA, Elongation factor Tu, chloroplastic (A0T0K6; physiological direction left-to-right; by sequence model); PHATRDRAFT_22622, Translation factor GUF1 homolog, mitochondrial (B7G816; by sequence model)
- Phocaeicola vulgatus (strain ATCC 8482 / DSM 1447 / JCM 5826 / CCUG 4940 / NBRC 14291 / NCTC 11154) (Bacteroides vulgatus): tuf, Elongation factor Tu (A6KYK9; physiological direction left-to-right; by sequence model); lepA, Elongation factor 4 (A6L744; by sequence model)
